YNCJ0005C (SGD:S000006514)
GO-CAM causal activity model. Organism: Saccharomyces cerevisiae S288C.

Annotated activities:
- YNCJ0005C acts in translational elongation [curator inference: PMID 9023104]
- YNCJ0005C has triplet codon-amino acid adaptor activity [match to sequence model: PMID 9023104]
Other statements:
- YNCJ0005C (located in cytosol) [curator inference: PMID 9023104]